Pathway figure: Candida albicans stress response pathways in antifungal tolerance and resistance
Paper: The role of Candida albicans stress response pathways in antifungal tolerance and resistance. Kali R. Iyer, et al. iScience. 2022 Mar 18;25(3):103953. PMC8905312, F1
Possible Homo sapiens genes, matched automatically to the figure's text: TPK1, CNA1, NHS

Caption: Cellular stress responses important for mediating cell wall and cell membrane integrity upon antifungal treatmentThe azoles and polyenes target the biosynthesis of ergosterol, or ergosterol directly, leading to cell membrane stress. The echinocandins inhibit the biosynthesis of β-glucan leading to cell wall stress. A central cellular regulator modulating antifungal tolerance and resistance is the molecular chaperone Hsp90, which is post-translationally regulated by the protein kinase complex CK2 as well as lysine deacetylases (KDACs). Hsp90 also interacts with its co-chaperone Sgt1 and with the kinase Tor1. Two important client proteins of Hsp90 are the protein phosphatase calcineurin (composed of Cna1, Cnb1, and its immunophilins FKBP12 and cyclophilin A (CaM)) and components of the PKC cell wall integrity pathway (Pkc1, Bck1, Mkk1, and Mkc1). These two cascades activate the transcription factors Crz1 and Swi4, respectively, as well as additional regulators that remain to be identified. Additional cellular factors include the transcription factors Cas5 and Rim101, the eukaryotic chaperonin containing TCP-1 (CCT) complex, and the protein kinase Yck2. Finally, the cyclic AMP (cAMP) protein kinase A (composed of Tpk1, Tpk2, and Bcy1 subunits) cascade has also been implicated in drug-induced cell membrane stress. Notably, there are many other factors which contribute to the cellular response to antifungal stress that remain to be identified. Pharmacological inhibitors that target these regulators are depicted in blue font.
